Regulon: Zur regulon
Organism: Listeria innocua Clip11262
Source: RegPrecise 3
Regulator type: Transcription factor
Regulation mode: repressor
Size: 8 genes in 4 operons
Method: comparative genomics reconstruction; positions are relative to the first gene's start codon
Biological process: Zinc homeostasis
Effector: Zinc ion, (Zn2+)
Regulator family: FUR
Regulator locus tag: lin1483
Regulog: Zur - Listeriaceae

Regulated operons:
- znuA-znuC-znuB. Sites: CAAATAAGAATGATTACGTTTTA at -97 (score 5.9); TAAATCGTAATCATTACGAAAAA at -34 (score 6.1). Genes: znuA (lin0191): Zinc ABC transporter, periplasmic-binding protein ZnuA; znuC (lin0192): Zinc ABC transporter, ATP-binding protein ZnuC; znuB (lin0193): Zinc ABC transporter, inner membrane permease protein ZnuB.
- znuA2. Sites: TAAATCGTAATTGCTACGATTAG at -69 (score 5.9); TAAACAAGAACAATTTCGATTTA at -37 (score 5.3). Genes: znuA2 (lin1779): Zinc ABC transporter, periplasmic-binding protein ZnuA.
- znuC2-znuB2-zur. Site: TAATTCGAAGTAATTACGATTTA at -89 (score 6.2). Genes: znuC2 (lin1485): Zinc ABC transporter, ATP-binding protein ZnuC; znuB2 (lin1484): Zinc ABC transporter, inner membrane permease protein ZnuB; zur (lin1483): Zinc homeostasis transcriptional regulator Zur, Fur family.
- rpsN2. Site: TAAATCGGAATGATTATTATTTA at -38 (score 6.3). Genes: rpsN2 (lin1995): SSU ribosomal protein S14p.
